Tetrahydrofolate interconversion in Mycobacterium sp. (strain MCS)

Class: One-carbon metabolism

Member: Bifunctional protein FolD, gene folD (Mmcs_1204), UniProt Q1BCR8, EC 1.5.1.5, 3.5.4.9
  (6R)-5,10-methylene-5,6,7,8-tetrahydrofolate + NADP(+) = (6R)-5,10-methenyltetrahydrofolate + NADPH [RHEA:22812]
  (6R)-5,10-methenyltetrahydrofolate + H2O = (6R)-10-formyltetrahydrofolate + H(+) [RHEA:23700]
  Evidence for the pathway: by sequence model
